Automatic matches of the figure's words to Homo sapiens gene names (unchecked): WDTC1

Caption: Integration of metabolic pathwaysGlucose is metabolized to pyruvate through the glycolysis. Pyruvate (and fatty acids) enters the mitochondria where they are converted to acetyl-CoA. This enters the Krebs cycle that donates electrons to electron transport chain. Through OxPhos, electrons are sequentially transferred to generate a H+ gradient across the inner mitochondrial membrane, which drives the synthesis ATP. In addition to the glycolysis, cells have the ability to metabolize alternative substrates, such as lipids and glutamine. FAO and glutaminolysis replenish the Krebs cycle intermediates acetyl-CoA and α-ketoglutarate, respectively, thereby fueling OxPhos. PPP generates riboses for nucleotides synthesis.PPP, pentose phosphate pathway; OxPhos, oxidative phosphorylation; FAO, fatty acid β-oxidation; ADP, adenosine diphosphate; ATP, adenosine triphosphate; ETC, electron transport chain.
Paper: Mitochondrial Dysfunction and Immune Cell Metabolism in Sepsis. Dae Won Park, et al. Infect Chemother. 2017 Mar;49(1):10-21. PMC5382045, Figure 1
Pathway figure: Integration of metabolic pathwaysGlucose is metabolized to pyruvate through the glycolysis
